An enzyme

## Reaction
  sinapoyl-CoA + 2-hydroxymalonate = CoA + sinapoyltartronate

## Reactions in KEGG
  Sinapoyl-CoA + Hydroxymalonate <=> CoA + Sinapoyltartronate (R03965)

## Substrates
  sinapoyl-CoA; 2-hydroxymalonate

## Products
  CoA; sinapoyltartronate

Name of this enzyme: tartronate O-hydroxycinnamoyltransferase
EC 2.3.1.106
Class: Transferases > Acyltransferases > Transferring groups other than aminoacyl groups
Systematic name: sinapoyl-CoA:2-hydroxymalonate O-(hydroxycinnamoyl)transferase
Also called: tartronate sinapoyltransferase; hydroxycinnamoyl-coenzyme-A:tartronate hydroxycinnamoyltransferase

## Comment
  4-Coumaroyl-CoA (4-hydroxycinnamoyl-CoA), caffeoyl-CoA (3,4-dihydroxycinnamoyl-CoA) and feruloyl-CoA (4-hydroxy-3-methoxycinnamoyl-CoA) can also act as donors for the enzyme from the mung bean (Vigna radiata).

## History
  EC 2.3.1.106 created 1989, modified 1990, modified 2002

## References
  Strack D et al. Hydroxycinnamoyl-Coenzyme-A-tartronate hydroxycinnamoyltransferase in protein preparations from mung bean. Phytochemistry 25:833-837 (1986)
